11-(dansylamino)undecanoic acid
Homo sapiens, Comparative Toxicogenomics Database, MeSH C054400

11-(dansylamino)undecanoic acid binds to protein:
- AMBP, APOD, C8G, LCN1, OBP2A, ORM1, PTGDS (PMID 16461020)
- FABP1 (PMID 31110286)

Interactions in context:
- 11-hydroxy-delta(9)-tetrahydrocannabinol inhibits the reaction [11-(dansylamino)undecanoic acid binds to FABP1 protein] (PMID 31110286)
- 11-nor-delta(9)-tetrahydrocannabinol-9-carboxylic acid inhibits the reaction [11-(dansylamino)undecanoic acid binds to FABP1 protein] (PMID 31110286)
- Cannabidiol inhibits the reaction [11-(dansylamino)undecanoic acid binds to FABP1 protein] (PMID 31110286)
- Dronabinol inhibits the reaction [11-(dansylamino)undecanoic acid binds to FABP1 protein] (PMID 31110286)
- lenabasum inhibits the reaction [11-(dansylamino)undecanoic acid binds to FABP1 protein] (PMID 31110286)
- Oleic Acid inhibits the reaction [11-(dansylamino)undecanoic acid binds to FABP1 protein] (PMID 31110286)
